Banf1 (MGI:MGI:1346330)
GO-CAM causal activity model. Organism: Mus musculus.

Annotated activities:
- Banf1 has DNA binding [author statement supported by traceable reference: PMID 11591818]
- Banf1 acts causally upstream of or within establishment of integrated proviral latency [author statement supported by traceable reference: PMID 11591818]
- Banf1 acts causally upstream of or within DNA integration [direct assay: PMID 9465049]